CTPS1 (Homo sapiens): relations recorded in PathBank
These relations were computed from reaction records, so a cited paper may support only one of the underlying steps.

CTPS1 catalyses a step that follows the step catalysed by NME2 [PMID 9924799, 16179339].